Pathway figure: Diagram indicating the mechanism of IITZ-01-induced TRAIL sensitization
Paper: Upregulation of DR5 and Downregulation of Survivin by IITZ-01, Lysosomotropic Autophagy Inhibitor, Potentiates TRAIL-Mediated Apoptosis in Renal Cancer Cells via Ubiquitin-Proteasome Pathway. Sk Abrar Shahriyar, et al. Cancers (Basel). 2020 Sep;12(9):2363. PMC7564912, Figure 8
Candidate Homo sapiens genes, from OCR of the figure and alias matching: CBL, FADD, USP9X

Caption: The diagram indicating the mechanism of IITZ-01-induced TRAIL sensitization.
